A KEGG ortholog group

## Pathways
  Two-component system (map02020)
  Biofilm formation - Pseudomonas aeruginosa (map02025)

## Functional classification
  KEGG Orthology (KO) > Brite Hierarchies > Protein families: signaling and cellular processes > Two-component system
  Enzymes > 2. Transferases > 2.7  Transferring phosphorus-containing groups > 2.7.7  Nucleotidyltransferases > 2.7.7.65  diguanylate cyclase
  Two-component system > CheA family > WspE-WspRF (chemosensory)

The ortholog described above: two-component system, chemotaxis family, response regulator WspR
KEGG ortholog K11444
Symbol: wspR
EC: 2.7.7.65

## Genes in model organisms
  Pseudomonas aeruginosa PAO1: wspR

## Cross-references
  COG: COG0784
  GO: 0000156 0052621

## References
  Spiers AJ et al. Adaptive divergence in experimental populations of Pseudomonas fluorescens. I. Genetic and phenotypic bases of wrinkly spreader fitness. Genetics 161:33-46 (2002)
  Guvener ZT and Harwood CS. Subcellular location characteristics of the Pseudomonas aeruginosa GGDEF protein, WspR, indicate that it produces cyclic-di-GMP in response to growth on surfaces. Mol Microbiol 66:1459-73 (2007) doi:10.1111/j.1365-2958.2007.06008.x
  De N et al. Determinants for the activation and autoinhibition of the diguanylate cyclase response regulator WspR. J Mol Biol 393:619-33 (2009) doi:10.1016/j.jmb.2009.08.030
